Organism: Homo sapiens

Regulation collected from pathway and interaction resources:
MAPK12 (Mitogen-activated protein kinase 12) acts on [this gene product] [HINT, HPRD, PhosphoPoint; PMID 10212242, 30126976]
CARM1+MAPK12 complex activates [this gene product] [SIGNOR; PMID 29681515]
CREB1 (Cyclic AMP-responsive element-binding protein 1) activates [this gene product] [SPIKE; PMID 20864035]
AR (Androgen receptor) regulates transcription of [this gene product] [HTRIdb; PMID 20610535]
FOXP3 (Forkhead box protein P3) regulates transcription of [this gene product] [HTRIdb; PMID 20554955]
Binding partners, no direction known: ABCA1 [HPRD, Lit-BM-17, SPIKE; PMID 16192270, 16192292, 16192269, 17145710]; ADRA1D [HINT, HPRD; PMID 18468998, 27382054, 16533813]; DMD [HINT, HPRD, IntAct, SPIKE; PMID 33961781, 7844150, 8576247, 17145710]; DTNA [HPRD, SPIKE; PMID 10545507, 11069112, 7844150, 16713569]; UTRN [DIP, HINT, HPRD, SPIKE; PMID 7844150, 35271311, 8576247, 17145710]

Intercellular roles and location: intracellular, plasma membrane

Target: SNTB1
Identifier: Q13884
Protein name: Beta-1-syntrophin